Organism: Rhizobium leguminosarum bv. trifolii (strain WSM2304)

Sub-pathway: L-glutamate 5-semialdehyde from L-glutamate
Step 1 of 2: Glutamate 5-kinase, gene proB (Rleg2_3875), UniProt B5ZUE4, EC 2.7.2.11
  L-glutamate + ATP = L-glutamyl 5-phosphate + ADP [RHEA:14877]
  Location: Cytoplasm
  Evidence for the pathway: by sequence model
Step 2 of 2: Gamma-glutamyl phosphate reductase, gene proA (Rleg2_3876), UniProt B5ZUE5, EC 1.2.1.41
  L-glutamate 5-semialdehyde + phosphate + NADP(+) = L-glutamyl 5-phosphate + NADPH + H(+) [RHEA:19541]
  Location: Cytoplasm
  Evidence for the pathway: by sequence model

Pathway: L-proline biosynthesis (amino-acid biosynthesis) in Rhizobium leguminosarum bv. trifolii (strain WSM2304).
